An enzyme

Reactions in KEGG
  (3R)-3-Methyl-L-phenylalanyl-[peptidyl carrier-protein] + (Sulfonamide-N)(L-isoleucyl)altemicidin <=> Peptidyl-carrier protein + SB-203208 (R13433)

This enzyme is (sulfonamide-N)(L-isoleucyl)altemicidin (3R)-3-methyl-L-phenylalanyltransferase.
EC 2.3.2.38
Also called: sbzC (gene name)

Orthologs
  (sulfonamide-N)(L-isoleucyl)altemicidin (3R)-3-methyl-L-phenylalanyltransferase (sbzC, K27978)
